One subsystem of OptFlux repository model iWV1314, a genome-scale metabolic model of an organism that the file does not name: 116 reactions and 25 genes.

reaction | equation | compartment | EC | gene rule | PMID
Long-chain-fatty-acid-CoA ligase | ATP_C10H16N5O13P3 + coenzyme A_C21H36N7O16P3S + hexanoate_C6H12O2 -> H2O_H2O + AMP_C10H14N5O7P + hexanoyl-CoA_C27H46N7O17P3S + diphosphate_H4O7P2 | cytosol | 6.2.1.3 | AO090102000633 | -
Long-chain-fatty-acid-CoA ligase | ATP_C10H16N5O13P3 + coenzyme A_C21H36N7O16P3S + hexanoate_C6H12O2 -> H2O_H2O + AMP_C10H14N5O7P + hexanoyl-CoA_C27H46N7O17P3S + diphosphate_H4O7P2 | cytosol | 6.2.1.3 | AO090102000634 | -
Long-chain-fatty-acid-CoA ligase | butyrate_C4H8O2 + ATP_C10H16N5O13P3 + coenzyme A_C21H36N7O16P3S -> H2O_H2O + AMP_C10H14N5O7P + butyryl-CoA_C25H42N7O17P3S + diphosphate_H4O7P2 | cytosol | 6.2.1.3 | AO090023000529 | -
Long-chain-fatty-acid-CoA ligase | butyrate_C4H8O2 + ATP_C10H16N5O13P3 + coenzyme A_C21H36N7O16P3S -> H2O_H2O + AMP_C10H14N5O7P + butyryl-CoA_C25H42N7O17P3S + diphosphate_H4O7P2 | cytosol | 6.2.1.3 | AO090038000487 | -
Long-chain-fatty-acid-CoA ligase | butyrate_C4H8O2 + ATP_C10H16N5O13P3 + coenzyme A_C21H36N7O16P3S -> H2O_H2O + AMP_C10H14N5O7P + butyryl-CoA_C25H42N7O17P3S + diphosphate_H4O7P2 | cytosol | 6.2.1.3 | AO090102000634 | -
Long-chain-fatty-acid-CoA ligase | butyrate_C4H8O2 + ATP_C10H16N5O13P3 + coenzyme A_C21H36N7O16P3S -> H2O_H2O + AMP_C10H14N5O7P + butyryl-CoA_C25H42N7O17P3S + diphosphate_H4O7P2 | cytosol | 6.2.1.3 | AO090011000642 | -
Long-chain-fatty-acid-CoA ligase | butyrate_C4H8O2 + ATP_C10H16N5O13P3 + coenzyme A_C21H36N7O16P3S -> H2O_H2O + AMP_C10H14N5O7P + butyryl-CoA_C25H42N7O17P3S + diphosphate_H4O7P2 | cytosol | 6.2.1.3 | AO090102000633 | -
Long-chain-fatty-acid-CoA ligase | ATP_C10H16N5O13P3 + coenzyme A_C21H36N7O16P3S + hexanoate_C6H12O2 -> H2O_H2O + AMP_C10H14N5O7P + hexanoyl-CoA_C27H46N7O17P3S + diphosphate_H4O7P2 | cytosol | 6.2.1.3 | AO090038000487 | -
Long-chain-fatty-acid-CoA ligase | ATP_C10H16N5O13P3 + coenzyme A_C21H36N7O16P3S + hexanoate_C6H12O2 -> H2O_H2O + AMP_C10H14N5O7P + hexanoyl-CoA_C27H46N7O17P3S + diphosphate_H4O7P2 | cytosol | 6.2.1.3 | AO090023000529 | -
Long-chain-fatty-acid-CoA ligase | ATP_C10H16N5O13P3 + coenzyme A_C21H36N7O16P3S + hexanoate_C6H12O2 -> H2O_H2O + AMP_C10H14N5O7P + hexanoyl-CoA_C27H46N7O17P3S + diphosphate_H4O7P2 | cytosol | 6.2.1.3 | AO090011000642 | -
Long-chain-fatty-acid-CoA ligase | octanoate_C8H16O2 + ATP_C10H16N5O13P3 + coenzyme A_C21H36N7O16P3S -> H2O_H2O + AMP_C10H14N5O7P + octanoyl-CoA_C29H50N7O17P3S + diphosphate_H4O7P2 | cytosol | 6.2.1.3 | AO090102000633 | -
Long-chain-fatty-acid-CoA ligase | octanoate_C8H16O2 + ATP_C10H16N5O13P3 + coenzyme A_C21H36N7O16P3S -> H2O_H2O + AMP_C10H14N5O7P + octanoyl-CoA_C29H50N7O17P3S + diphosphate_H4O7P2 | cytosol | 6.2.1.3 | AO090102000634 | -
Long-chain-fatty-acid-CoA ligase | octanoate_C8H16O2 + ATP_C10H16N5O13P3 + coenzyme A_C21H36N7O16P3S -> H2O_H2O + AMP_C10H14N5O7P + octanoyl-CoA_C29H50N7O17P3S + diphosphate_H4O7P2 | cytosol | 6.2.1.3 | AO090011000642 | -
Long-chain-fatty-acid-CoA ligase | octanoate_C8H16O2 + ATP_C10H16N5O13P3 + coenzyme A_C21H36N7O16P3S -> H2O_H2O + AMP_C10H14N5O7P + octanoyl-CoA_C29H50N7O17P3S + diphosphate_H4O7P2 | cytosol | 6.2.1.3 | AO090023000529 | -
Long-chain-fatty-acid-CoA ligase | octanoate_C8H16O2 + ATP_C10H16N5O13P3 + coenzyme A_C21H36N7O16P3S -> H2O_H2O + AMP_C10H14N5O7P + octanoyl-CoA_C29H50N7O17P3S + diphosphate_H4O7P2 | cytosol | 6.2.1.3 | AO090038000487 | -
Long-chain-fatty-acid-CoA ligase | decanoate_C10H20O2 + ATP_C10H16N5O13P3 + coenzyme A_C21H36N7O16P3S -> H2O_H2O + AMP_C10H14N5O7P + decanoyl-CoA_C31H54N7O17P3S + diphosphate_H4O7P2 | cytosol | 6.2.1.3 | AO090102000633 | -
Long-chain-fatty-acid-CoA ligase | decanoate_C10H20O2 + ATP_C10H16N5O13P3 + coenzyme A_C21H36N7O16P3S -> H2O_H2O + AMP_C10H14N5O7P + decanoyl-CoA_C31H54N7O17P3S + diphosphate_H4O7P2 | cytosol | 6.2.1.3 | AO090102000634 | -
Long-chain-fatty-acid-CoA ligase | ATP_C10H16N5O13P3 + coenzyme A_C21H36N7O16P3S + myristate_C14H28O2 -> H2O_H2O + AMP_C10H14N5O7P + diphosphate_H4O7P2 + myristoyl-CoA_C35H62N7O17P3S | cytosol | 6.2.1.3 | AO090102000634 | -
Long-chain-fatty-acid-CoA ligase | decanoate_C10H20O2 + ATP_C10H16N5O13P3 + coenzyme A_C21H36N7O16P3S -> H2O_H2O + AMP_C10H14N5O7P + decanoyl-CoA_C31H54N7O17P3S + diphosphate_H4O7P2 | cytosol | 6.2.1.3 | AO090011000642 | -
Long-chain-fatty-acid-CoA ligase | laurate_C12H24O2 + ATP_C10H16N5O13P3 + coenzyme A_C21H36N7O16P3S -> H2O_H2O + AMP_C10H14N5O7P + lauroyl-CoA_C33H58N7O17P3S + diphosphate_H4O7P2 | cytosol | 6.2.1.3 | AO090011000642 | -
Long-chain-fatty-acid-CoA ligase | laurate_C12H24O2 + ATP_C10H16N5O13P3 + coenzyme A_C21H36N7O16P3S -> H2O_H2O + AMP_C10H14N5O7P + lauroyl-CoA_C33H58N7O17P3S + diphosphate_H4O7P2 | cytosol | 6.2.1.3 | AO090023000529 | -
Long-chain-fatty-acid-CoA ligase | laurate_C12H24O2 + ATP_C10H16N5O13P3 + coenzyme A_C21H36N7O16P3S -> H2O_H2O + AMP_C10H14N5O7P + lauroyl-CoA_C33H58N7O17P3S + diphosphate_H4O7P2 | cytosol | 6.2.1.3 | AO090038000487 | -
Long-chain-fatty-acid-CoA ligase | ATP_C10H16N5O13P3 + coenzyme A_C21H36N7O16P3S + myristate_C14H28O2 -> H2O_H2O + AMP_C10H14N5O7P + diphosphate_H4O7P2 + myristoyl-CoA_C35H62N7O17P3S | cytosol | 6.2.1.3 | AO090102000633 | -
Long-chain-fatty-acid-CoA ligase | decanoate_C10H20O2 + ATP_C10H16N5O13P3 + coenzyme A_C21H36N7O16P3S -> H2O_H2O + AMP_C10H14N5O7P + decanoyl-CoA_C31H54N7O17P3S + diphosphate_H4O7P2 | cytosol | 6.2.1.3 | AO090023000529 | -
Long-chain-fatty-acid-CoA ligase | decanoate_C10H20O2 + ATP_C10H16N5O13P3 + coenzyme A_C21H36N7O16P3S -> H2O_H2O + AMP_C10H14N5O7P + decanoyl-CoA_C31H54N7O17P3S + diphosphate_H4O7P2 | cytosol | 6.2.1.3 | AO090038000487 | -
Long-chain-fatty-acid-CoA ligase | laurate_C12H24O2 + ATP_C10H16N5O13P3 + coenzyme A_C21H36N7O16P3S -> H2O_H2O + AMP_C10H14N5O7P + lauroyl-CoA_C33H58N7O17P3S + diphosphate_H4O7P2 | cytosol | 6.2.1.3 | AO090102000633 | -
Long-chain-fatty-acid-CoA ligase | laurate_C12H24O2 + ATP_C10H16N5O13P3 + coenzyme A_C21H36N7O16P3S -> H2O_H2O + AMP_C10H14N5O7P + lauroyl-CoA_C33H58N7O17P3S + diphosphate_H4O7P2 | cytosol | 6.2.1.3 | AO090102000634 | -
Long-chain-fatty-acid-CoA ligase | ATP_C10H16N5O13P3 + palmitate_C16H32O2 + coenzyme A_C21H36N7O16P3S -> H2O_H2O + AMP_C10H14N5O7P + palmitoyl-CoA_C37H66N7O17P3S + diphosphate_H4O7P2 | cytosol | 6.2.1.3 | AO090102000633 | -
Long-chain-fatty-acid-CoA ligase | ATP_C10H16N5O13P3 + coenzyme A_C21H36N7O16P3S + myristate_C14H28O2 -> H2O_H2O + AMP_C10H14N5O7P + diphosphate_H4O7P2 + myristoyl-CoA_C35H62N7O17P3S | cytosol | 6.2.1.3 | AO090038000487 | -
Long-chain-fatty-acid-CoA ligase | ATP_C10H16N5O13P3 + palmitate_C16H32O2 + coenzyme A_C21H36N7O16P3S -> H2O_H2O + AMP_C10H14N5O7P + palmitoyl-CoA_C37H66N7O17P3S + diphosphate_H4O7P2 | cytosol | 6.2.1.3 | AO090011000642 | -
Long-chain-fatty-acid-CoA ligase | ATP_C10H16N5O13P3 + palmitate_C16H32O2 + coenzyme A_C21H36N7O16P3S -> H2O_H2O + AMP_C10H14N5O7P + palmitoyl-CoA_C37H66N7O17P3S + diphosphate_H4O7P2 | cytosol | 6.2.1.3 | AO090102000634 | -
Long-chain-fatty-acid-CoA ligase | ATP_C10H16N5O13P3 + palmitate_C16H32O2 + coenzyme A_C21H36N7O16P3S -> H2O_H2O + AMP_C10H14N5O7P + palmitoyl-CoA_C37H66N7O17P3S + diphosphate_H4O7P2 | cytosol | 6.2.1.3 | AO090038000487 | -
Long-chain-fatty-acid-CoA ligase | ATP_C10H16N5O13P3 + palmitate_C16H32O2 + coenzyme A_C21H36N7O16P3S -> H2O_H2O + AMP_C10H14N5O7P + palmitoyl-CoA_C37H66N7O17P3S + diphosphate_H4O7P2 | cytosol | 6.2.1.3 | AO090023000529 | -
Long-chain-fatty-acid-CoA ligase | ATP_C10H16N5O13P3 + coenzyme A_C21H36N7O16P3S + hexadecenoate_C16H29O2 -> H2O_H2O + AMP_C10H14N5O7P + hexadecenoyl-CoA_C37H64N7O17P3S + diphosphate_H4O7P2 | cytosol | 6.2.1.3 | AO090102000634 | -
Long-chain-fatty-acid-CoA ligase | ATP_C10H16N5O13P3 + coenzyme A_C21H36N7O16P3S + hexadecenoate_C16H29O2 -> H2O_H2O + AMP_C10H14N5O7P + hexadecenoyl-CoA_C37H64N7O17P3S + diphosphate_H4O7P2 | cytosol | 6.2.1.3 | AO090102000633 | -
Long-chain-fatty-acid-CoA ligase | ATP_C10H16N5O13P3 + coenzyme A_C21H36N7O16P3S + myristate_C14H28O2 -> H2O_H2O + AMP_C10H14N5O7P + diphosphate_H4O7P2 + myristoyl-CoA_C35H62N7O17P3S | cytosol | 6.2.1.3 | AO090023000529 | -
Long-chain-fatty-acid-CoA ligase | ATP_C10H16N5O13P3 + coenzyme A_C21H36N7O16P3S + myristate_C14H28O2 -> H2O_H2O + AMP_C10H14N5O7P + diphosphate_H4O7P2 + myristoyl-CoA_C35H62N7O17P3S | cytosol | 6.2.1.3 | AO090011000642 | -
Long-chain-fatty-acid-CoA ligase | ATP_C10H16N5O13P3 + coenzyme A_C21H36N7O16P3S + hexadecadienoate_C16H27O2 -> H2O_H2O + AMP_C10H14N5O7P + diphosphate_H4O7P2 + hexadecadienoyl-CoA_C37H62N7O17P3S | cytosol | 6.2.1.3 | AO090023000529 | -
Long-chain-fatty-acid-CoA ligase | ATP_C10H16N5O13P3 + coenzyme A_C21H36N7O16P3S + hexadecadienoate_C16H27O2 -> H2O_H2O + AMP_C10H14N5O7P + diphosphate_H4O7P2 + hexadecadienoyl-CoA_C37H62N7O17P3S | cytosol | 6.2.1.3 | AO090011000642 | -
Long-chain-fatty-acid-CoA ligase | ATP_C10H16N5O13P3 + coenzyme A_C21H36N7O16P3S + hexadecadienoate_C16H27O2 -> H2O_H2O + AMP_C10H14N5O7P + diphosphate_H4O7P2 + hexadecadienoyl-CoA_C37H62N7O17P3S | cytosol | 6.2.1.3 | AO090102000634 | -
Long-chain-fatty-acid-CoA ligase | ATP_C10H16N5O13P3 + coenzyme A_C21H36N7O16P3S + hexadecadienoate_C16H27O2 -> H2O_H2O + AMP_C10H14N5O7P + diphosphate_H4O7P2 + hexadecadienoyl-CoA_C37H62N7O17P3S | cytosol | 6.2.1.3 | AO090102000633 | -
Long-chain-fatty-acid-CoA ligase | ATP_C10H16N5O13P3 + coenzyme A_C21H36N7O16P3S + stearate_C18H36O2 -> H2O_H2O + AMP_C10H14N5O7P + stearoyl-CoA_C39H70N7O17P3S + diphosphate_H4O7P2 | cytosol | 6.2.1.3 | AO090102000634 | -
Long-chain-fatty-acid-CoA ligase | ATP_C10H16N5O13P3 + coenzyme A_C21H36N7O16P3S + stearate_C18H36O2 -> H2O_H2O + AMP_C10H14N5O7P + stearoyl-CoA_C39H70N7O17P3S + diphosphate_H4O7P2 | cytosol | 6.2.1.3 | AO090102000633 | -
Long-chain-fatty-acid-CoA ligase | ATP_C10H16N5O13P3 + coenzyme A_C21H36N7O16P3S + hexadecadienoate_C16H27O2 -> H2O_H2O + AMP_C10H14N5O7P + diphosphate_H4O7P2 + hexadecadienoyl-CoA_C37H62N7O17P3S | cytosol | 6.2.1.3 | AO090038000487 | -
Long-chain-fatty-acid-CoA ligase | ATP_C10H16N5O13P3 + coenzyme A_C21H36N7O16P3S + hexadecenoate_C16H29O2 -> H2O_H2O + AMP_C10H14N5O7P + hexadecenoyl-CoA_C37H64N7O17P3S + diphosphate_H4O7P2 | cytosol | 6.2.1.3 | AO090038000487 | -
Long-chain-fatty-acid-CoA ligase | ATP_C10H16N5O13P3 + coenzyme A_C21H36N7O16P3S + hexadecenoate_C16H29O2 -> H2O_H2O + AMP_C10H14N5O7P + hexadecenoyl-CoA_C37H64N7O17P3S + diphosphate_H4O7P2 | cytosol | 6.2.1.3 | AO090023000529 | -
Long-chain-fatty-acid-CoA ligase | ATP_C10H16N5O13P3 + coenzyme A_C21H36N7O16P3S + hexadecenoate_C16H29O2 -> H2O_H2O + AMP_C10H14N5O7P + hexadecenoyl-CoA_C37H64N7O17P3S + diphosphate_H4O7P2 | cytosol | 6.2.1.3 | AO090011000642 | -
Long-chain-fatty-acid-CoA ligase | ATP_C10H16N5O13P3 + coenzyme A_C21H36N7O16P3S + linoleate_C18H32O2 -> H2O_H2O + AMP_C10H14N5O7P + linolenoyl-CoA_C39H64N7O17P3S + diphosphate_H4O7P2 | cytosol | 6.2.1.3 | AO090102000634 | -
Long-chain-fatty-acid-CoA ligase | ATP_C10H16N5O13P3 + coenzyme A_C21H36N7O16P3S + linoleate_C18H32O2 -> H2O_H2O + AMP_C10H14N5O7P + linolenoyl-CoA_C39H64N7O17P3S + diphosphate_H4O7P2 | cytosol | 6.2.1.3 | AO090102000633 | -
Long-chain-fatty-acid-CoA ligase | ATP_C10H16N5O13P3 + coenzyme A_C21H36N7O16P3S + oleic acid_C18H34O2 -> H2O_H2O + AMP_C10H14N5O7P + oleoyl-CoA_C39H68N7O17P3S + diphosphate_H4O7P2 | cytosol | 6.2.1.3 | AO090011000642 | -
Long-chain-fatty-acid-CoA ligase | ATP_C10H16N5O13P3 + coenzyme A_C21H36N7O16P3S + oleic acid_C18H34O2 -> H2O_H2O + AMP_C10H14N5O7P + oleoyl-CoA_C39H68N7O17P3S + diphosphate_H4O7P2 | cytosol | 6.2.1.3 | AO090102000634 | -
Long-chain-fatty-acid-CoA ligase | ATP_C10H16N5O13P3 + coenzyme A_C21H36N7O16P3S + oleic acid_C18H34O2 -> H2O_H2O + AMP_C10H14N5O7P + oleoyl-CoA_C39H68N7O17P3S + diphosphate_H4O7P2 | cytosol | 6.2.1.3 | AO090038000487 | -
Long-chain-fatty-acid-CoA ligase | ATP_C10H16N5O13P3 + coenzyme A_C21H36N7O16P3S + oleic acid_C18H34O2 -> H2O_H2O + AMP_C10H14N5O7P + oleoyl-CoA_C39H68N7O17P3S + diphosphate_H4O7P2 | cytosol | 6.2.1.3 | AO090023000529 | -
Long-chain-fatty-acid-CoA ligase | ATP_C10H16N5O13P3 + coenzyme A_C21H36N7O16P3S + stearate_C18H36O2 -> H2O_H2O + AMP_C10H14N5O7P + stearoyl-CoA_C39H70N7O17P3S + diphosphate_H4O7P2 | cytosol | 6.2.1.3 | AO090023000529 | -
Long-chain-fatty-acid-CoA ligase | ATP_C10H16N5O13P3 + coenzyme A_C21H36N7O16P3S + stearate_C18H36O2 -> H2O_H2O + AMP_C10H14N5O7P + stearoyl-CoA_C39H70N7O17P3S + diphosphate_H4O7P2 | cytosol | 6.2.1.3 | AO090011000642 | -
Long-chain-fatty-acid-CoA ligase | ATP_C10H16N5O13P3 + coenzyme A_C21H36N7O16P3S + oleic acid_C18H34O2 -> H2O_H2O + AMP_C10H14N5O7P + oleoyl-CoA_C39H68N7O17P3S + diphosphate_H4O7P2 | cytosol | 6.2.1.3 | AO090102000633 | -
Long-chain-fatty-acid-CoA ligase | ATP_C10H16N5O13P3 + coenzyme A_C21H36N7O16P3S + stearate_C18H36O2 -> H2O_H2O + AMP_C10H14N5O7P + stearoyl-CoA_C39H70N7O17P3S + diphosphate_H4O7P2 | cytosol | 6.2.1.3 | AO090038000487 | -
Long-chain-fatty-acid-CoA ligase | free fatty acids + ATP_C10H16N5O13P3 + coenzyme A_C21H36N7O16P3S -> H2O_H2O + AMP_C10H14N5O7P + long-chain acyl-CoAs + diphosphate_H4O7P2 | cytosol | 6.2.1.3 | AO090102000634 | -
Long-chain-fatty-acid-CoA ligase | free fatty acids + ATP_C10H16N5O13P3 + coenzyme A_C21H36N7O16P3S -> H2O_H2O + AMP_C10H14N5O7P + long-chain acyl-CoAs + diphosphate_H4O7P2 | cytosol | 6.2.1.3 | AO090102000633 | -
Long-chain-fatty-acid-CoA ligase | ATP_C10H16N5O13P3 + coenzyme A_C21H36N7O16P3S + octadecatrienoic acid_C18H30O2 -> H2O_H2O + AMP_C10H14N5O7P + diphosphate_H4O7P2 + octadecatrienoyl-CoA_C39H64N7O17P3S | cytosol | 6.2.1.3 | AO090038000487 | -
Long-chain-fatty-acid-CoA ligase | ATP_C10H16N5O13P3 + coenzyme A_C21H36N7O16P3S + octadecatrienoic acid_C18H30O2 -> H2O_H2O + AMP_C10H14N5O7P + diphosphate_H4O7P2 + octadecatrienoyl-CoA_C39H64N7O17P3S | cytosol | 6.2.1.3 | AO090023000529 | -
Long-chain-fatty-acid-CoA ligase | ATP_C10H16N5O13P3 + coenzyme A_C21H36N7O16P3S + octadecatrienoic acid_C18H30O2 -> H2O_H2O + AMP_C10H14N5O7P + diphosphate_H4O7P2 + octadecatrienoyl-CoA_C39H64N7O17P3S | cytosol | 6.2.1.3 | AO090011000642 | -
Long-chain-fatty-acid-CoA ligase | ATP_C10H16N5O13P3 + coenzyme A_C21H36N7O16P3S + octadecatrienoic acid_C18H30O2 -> H2O_H2O + AMP_C10H14N5O7P + diphosphate_H4O7P2 + octadecatrienoyl-CoA_C39H64N7O17P3S | cytosol | 6.2.1.3 | AO090102000634 | -
Long-chain-fatty-acid-CoA ligase | ATP_C10H16N5O13P3 + coenzyme A_C21H36N7O16P3S + octadecatrienoic acid_C18H30O2 -> H2O_H2O + AMP_C10H14N5O7P + diphosphate_H4O7P2 + octadecatrienoyl-CoA_C39H64N7O17P3S | cytosol | 6.2.1.3 | AO090102000633 | -
Long-chain-fatty-acid-CoA ligase | ATP_C10H16N5O13P3 + coenzyme A_C21H36N7O16P3S + linoleate_C18H32O2 -> H2O_H2O + AMP_C10H14N5O7P + linolenoyl-CoA_C39H64N7O17P3S + diphosphate_H4O7P2 | cytosol | 6.2.1.3 | AO090038000487 | -
Long-chain-fatty-acid-CoA ligase | ATP_C10H16N5O13P3 + coenzyme A_C21H36N7O16P3S + linoleate_C18H32O2 -> H2O_H2O + AMP_C10H14N5O7P + linolenoyl-CoA_C39H64N7O17P3S + diphosphate_H4O7P2 | cytosol | 6.2.1.3 | AO090023000529 | -
Long-chain-fatty-acid-CoA ligase | ATP_C10H16N5O13P3 + coenzyme A_C21H36N7O16P3S + linoleate_C18H32O2 -> H2O_H2O + AMP_C10H14N5O7P + linolenoyl-CoA_C39H64N7O17P3S + diphosphate_H4O7P2 | cytosol | 6.2.1.3 | AO090011000642 | -
Long-chain-fatty-acid-CoA ligase | free fatty acids + ATP_C10H16N5O13P3 + coenzyme A_C21H36N7O16P3S -> H2O_H2O + AMP_C10H14N5O7P + long-chain acyl-CoAs + diphosphate_H4O7P2 | cytosol | 6.2.1.3 | AO090011000642 | -
Long-chain-fatty-acid-CoA ligase | free fatty acids + ATP_C10H16N5O13P3 + coenzyme A_C21H36N7O16P3S -> H2O_H2O + AMP_C10H14N5O7P + long-chain acyl-CoAs + diphosphate_H4O7P2 | cytosol | 6.2.1.3 | AO090023000529 | -
Long-chain-fatty-acid-CoA ligase | free fatty acids + ATP_C10H16N5O13P3 + coenzyme A_C21H36N7O16P3S -> H2O_H2O + AMP_C10H14N5O7P + long-chain acyl-CoAs + diphosphate_H4O7P2 | cytosol | 6.2.1.3 | AO090038000487 | -
Very-long-chain acyl-CoA dehydrogenase | stearoyl-CoA_C39H70N7O17P3S + FAD_C27H33N9O15P2 -> FADH2_C27H35N9O15P2 + trans-octadec-2-enoyl-CoA_C39H68N7O17P3S | mitochondria | 1.3.99.13 | AO090005000482 | -
Enoyl-CoA hydratase | H2O_H2O + trans-octadec-2-enoyl-CoA_C39H68N7O17P3S <-> 3-hydroxystearoyl-CoA_C39H70N7O18P3S | mitochondria | 4.2.1.17 | AO090011000575 | -
3-hydroxyacyl-CoA dehydrogenase | NAD(+)_C21H27N7O14P2 + 3-hydroxystearoyl-CoA_C39H70N7O18P3S <-> NADH_C21H29N7O14P2 + 3-oxostearoyl-CoA_C39H68N7O18P3S | mitochondria | 1.1.1.35 | (((AO090001000629 and AO090026000443) and AO090009000113) and AO090026000411) and AO090103000436 | -
Acetyl-CoA C-acyltransferase | coenzyme A_C21H36N7O16P3S + 3-oxostearoyl-CoA_C39H68N7O18P3S <-> palmitoyl-CoA_C37H66N7O17P3S + acetyl-CoA_C23H38N7O17P3S | mitochondria | 2.3.1.16 | ((AO090003001121 and AO090005000090) and AO090026000515) and AO090012000715 | -
Acetyl-CoA C-acyltransferase | coenzyme A_C21H36N7O16P3S + 3-oxopalmitoyl-CoA_C37H64N7O18P3S <-> acetyl-CoA_C23H38N7O17P3S + myristoyl-CoA_C35H62N7O17P3S | mitochondria | 2.3.1.16 | ((AO090003001121 and AO090005000090) and AO090026000515) and AO090012000715 | -
Acetyl-CoA C-acyltransferase | coenzyme A_C21H36N7O16P3S + 3-oxolauroyl-CoA_C33H56N7O18P3S <-> acetyl-CoA_C23H38N7O17P3S + decanoyl-CoA_C31H54N7O17P3S | mitochondria | 2.3.1.16 | ((AO090003001121 and AO090005000090) and AO090026000515) and AO090012000715 | -
Acetyl-CoA C-acyltransferase | coenzyme A_C21H36N7O16P3S + 3-oxomyristoyl-CoA_C35H60N7O18P3S <-> lauroyl-CoA_C33H58N7O17P3S + acetyl-CoA_C23H38N7O17P3S | mitochondria | 2.3.1.16 | ((AO090003001121 and AO090005000090) and AO090026000515) and AO090012000715 | -
Acetyl-CoA C-acyltransferase | coenzyme A_C21H36N7O16P3S + 3-oxooctanoyl-CoA_C29H48N7O18P3S <-> hexanoyl-CoA_C27H46N7O17P3S + acetyl-CoA_C23H38N7O17P3S | mitochondria | 2.3.1.16 | ((AO090003001121 and AO090005000090) and AO090026000515) and AO090012000715 | -
Acetyl-CoA C-acyltransferase | coenzyme A_C21H36N7O16P3S + 3-oxodecanoyl-CoA_C31H52N7O18P3S <-> acetyl-CoA_C23H38N7O17P3S + octanoyl-CoA_C29H50N7O17P3S | mitochondria | 2.3.1.16 | ((AO090003001121 and AO090005000090) and AO090026000515) and AO090012000715 | -
Acetyl-CoA C-acyltransferase | coenzyme A_C21H36N7O16P3S + acetoacetyl-CoA_C25H40N7O18P3S <-> 2 acetyl-CoA_C23H38N7O17P3S | mitochondria | 2.3.1.16 | ((AO090003001121 and AO090005000090) and AO090026000515) and AO090012000715 | -
Acetyl-CoA C-acyltransferase | coenzyme A_C21H36N7O16P3S + 3-oxohexanoyl-CoA_C27H44N7O18P3S <-> acetyl-CoA_C23H38N7O17P3S + butyryl-CoA_C25H42N7O17P3S | mitochondria | 2.3.1.16 | ((AO090003001121 and AO090005000090) and AO090026000515) and AO090012000715 | -
Acyl-coenzyme A oxidase | oxygen + butyryl-CoA_C25H42N7O17P3S -> hydrogen peroxide_H2O2 + trans-but-2-enoyl-CoA_C25H40N7O17P3S | mitochondria | 1.3.3.6 | AO090005000479 | -
Enoyl-CoA hydratase | H2O_H2O + trans-but-2-enoyl-CoA_C25H40N7O17P3S <-> 3-hydroxybutyryl-CoA_C25H42N7O18P3S | mitochondria | 4.2.1.17 | AO090011000575 | -
3-hydroxyacyl-CoA dehydrogenase | NAD(+)_C21H27N7O14P2 + 3-hydroxybutyryl-CoA_C25H42N7O18P3S <-> NADH_C21H29N7O14P2 + acetoacetyl-CoA_C25H40N7O18P3S | mitochondria | 1.1.1.35 | (((AO090001000629 and AO090026000443) and AO090009000113) and AO090026000411) and AO090103000436 | -
3-hydroxyacyl-CoA dehydrogenase | NAD(+)_C21H27N7O14P2 + 3-hydroxypalmitoyl-CoA_C37H66N7O18P3S <-> 3-oxopalmitoyl-CoA_C37H64N7O18P3S + NADH_C21H29N7O14P2 | mitochondria | 1.1.1.35 | (((AO090001000629 and AO090026000443) and AO090009000113) and AO090026000411) and AO090103000436 | -
3-hydroxyacyl-CoA dehydrogenase | NAD(+)_C21H27N7O14P2 + 3-hydroxymyristoyl-CoA_C35H62N7O18P3S <-> NADH_C21H29N7O14P2 + 3-oxomyristoyl-CoA_C35H60N7O18P3S | mitochondria | 1.1.1.35 | (((AO090001000629 and AO090026000443) and AO090009000113) and AO090026000411) and AO090103000436 | -
3-hydroxyacyl-CoA dehydrogenase | NAD(+)_C21H27N7O14P2 + 3-hydroxylauroyl-CoA_C33H58N7O18P3S <-> NADH_C21H29N7O14P2 + 3-oxolauroyl-CoA_C33H56N7O18P3S | mitochondria | 1.1.1.35 | (((AO090001000629 and AO090026000443) and AO090009000113) and AO090026000411) and AO090103000436 | -
3-hydroxyacyl-CoA dehydrogenase | NAD(+)_C21H27N7O14P2 + 3-hydroxyoctanoyl-CoA_C29H50N7O18P3S <-> NADH_C21H29N7O14P2 + 3-oxooctanoyl-CoA_C29H48N7O18P3S | mitochondria | 1.1.1.35 | (((AO090001000629 and AO090026000443) and AO090009000113) and AO090026000411) and AO090103000436 | -
3-hydroxyacyl-CoA dehydrogenase | NAD(+)_C21H27N7O14P2 + 3-hydroxydecanoyl-CoA_C31H54N7O18P3S <-> NADH_C21H29N7O14P2 + 3-oxodecanoyl-CoA_C31H52N7O18P3S | mitochondria | 1.1.1.35 | (((AO090001000629 and AO090026000443) and AO090009000113) and AO090026000411) and AO090103000436 | -
3-hydroxyacyl-CoA dehydrogenase | 3-hydroxyhexanoyl-CoA_C27H46N7O18P3S + NAD(+)_C21H27N7O14P2 <-> NADH_C21H29N7O14P2 + 3-oxohexanoyl-CoA_C27H44N7O18P3S | mitochondria | 1.1.1.35 | (((AO090001000629 and AO090026000443) and AO090009000113) and AO090026000411) and AO090103000436 | -
Acyl-CoA dehydrogenase | FAD_C27H33N9O15P2 + butyryl-CoA_C25H42N7O17P3S -> FADH2_C27H35N9O15P2 + trans-but-2-enoyl-CoA_C25H40N7O17P3S | mitochondria | 1.3.99.3 | AO090103000106 and ZY077810 | -
Acyl-coenzyme A oxidase | oxygen + octanoyl-CoA_C29H50N7O17P3S -> trans-oct-2-enoyl-CoA_C29H48N7O17P3S + hydrogen peroxide_H2O2 | mitochondria | 1.3.3.6 | AO090005000479 | -
Enoyl-CoA hydratase | H2O_H2O + trans-oct-2-enoyl-CoA_C29H48N7O17P3S <-> 3-hydroxyoctanoyl-CoA_C29H50N7O18P3S | mitochondria | 4.2.1.17 | AO090011000575 | -
Very-long-chain acyl-CoA dehydrogenase | FAD_C27H33N9O15P2 + octanoyl-CoA_C29H50N7O17P3S -> FADH2_C27H35N9O15P2 + trans-oct-2-enoyl-CoA_C29H48N7O17P3S | mitochondria | 1.3.99.13 | AO090005000482 | -
Acyl-CoA dehydrogenase | FAD_C27H33N9O15P2 + octanoyl-CoA_C29H50N7O17P3S -> FADH2_C27H35N9O15P2 + trans-oct-2-enoyl-CoA_C29H48N7O17P3S | mitochondria | 1.3.99.13 | (((((AO090005000521 and AO090009000596) and AO090102000172) and AO090012000150) and AO090005000494) and AO090023000711) and ZY077810 | -
Acyl-CoA dehydrogenase | hexanoyl-CoA_C27H46N7O17P3S + FAD_C27H33N9O15P2 -> FADH2_C27H35N9O15P2 + trans-hex-2-enoyl-CoA_C27H44N7O17P3S | mitochondria | 1.3.99.3 | AO090103000106 and ZY077810 | -
Enoyl-CoA hydratase | H2O_H2O + trans-hex-2-enoyl-CoA_C27H44N7O17P3S <-> 3-hydroxyhexanoyl-CoA_C27H46N7O18P3S | mitochondria | 4.2.1.17 | AO090011000575 | -
Acyl-coenzyme A oxidase | hexanoyl-CoA_C27H46N7O17P3S + oxygen -> trans-hex-2-enoyl-CoA_C27H44N7O17P3S + hydrogen peroxide_H2O2 | mitochondria | 1.3.3.6 | AO090005000479 | -
Very-long-chain acyl-CoA dehydrogenase | lauroyl-CoA_C33H58N7O17P3S + FAD_C27H33N9O15P2 -> FADH2_C27H35N9O15P2 + trans-dodec-2-enoyl-CoA_C33H56N7O17P3S | mitochondria | 1.3.99.13 | AO090005000482 | -
Enoyl-CoA hydratase | H2O_H2O + trans-dodec-2-enoyl-CoA_C33H56N7O17P3S <-> 3-hydroxylauroyl-CoA_C33H58N7O18P3S | mitochondria | 4.2.1.17 | AO090011000575 | -
Acyl-CoA dehydrogenase | lauroyl-CoA_C33H58N7O17P3S + FAD_C27H33N9O15P2 -> FADH2_C27H35N9O15P2 + trans-dodec-2-enoyl-CoA_C33H56N7O17P3S | mitochondria | 1.3.99.13 | (((((AO090005000521 and AO090009000596) and AO090102000172) and AO090012000150) and AO090005000494) and AO090023000711) and ZY077810 | -
Acyl-coenzyme A oxidase | lauroyl-CoA_C33H58N7O17P3S + oxygen -> trans-dodec-2-enoyl-CoA_C33H56N7O17P3S + hydrogen peroxide_H2O2 | mitochondria | 1.3.3.6 | AO090005000479 | -
Very-long-chain acyl-CoA dehydrogenase | decanoyl-CoA_C31H54N7O17P3S + FAD_C27H33N9O15P2 -> FADH2_C27H35N9O15P2 + trans-dec-2-enoyl-CoA_C31H52N7O17P3S | mitochondria | 1.3.99.13 | AO090005000482 | -
Enoyl-CoA hydratase | H2O_H2O + trans-dec-2-enoyl-CoA_C31H52N7O17P3S <-> 3-hydroxydecanoyl-CoA_C31H54N7O18P3S | mitochondria | 4.2.1.17 | AO090011000575 | -
Acyl-CoA dehydrogenase | decanoyl-CoA_C31H54N7O17P3S + FAD_C27H33N9O15P2 -> FADH2_C27H35N9O15P2 + trans-dec-2-enoyl-CoA_C31H52N7O17P3S | mitochondria | 1.3.99.13 | (((((AO090005000521 and AO090009000596) and AO090102000172) and AO090012000150) and AO090005000494) and AO090023000711) and ZY077810 | -
Acyl-coenzyme A oxidase | oxygen + decanoyl-CoA_C31H54N7O17P3S -> trans-dec-2-enoyl-CoA_C31H52N7O17P3S + hydrogen peroxide_H2O2 | mitochondria | 1.3.3.6 | AO090005000479 | -
Very-long-chain acyl-CoA dehydrogenase | FAD_C27H33N9O15P2 + myristoyl-CoA_C35H62N7O17P3S -> FADH2_C27H35N9O15P2 + trans-tetradec-2-enoyl-CoA_C35H60N7O17P3S | mitochondria | 1.3.99.13 | AO090005000482 | -
Enoyl-CoA hydratase | H2O_H2O + trans-tetradec-2-enoyl-CoA_C35H60N7O17P3S <-> 3-hydroxymyristoyl-CoA_C35H62N7O18P3S | mitochondria | 4.2.1.17 | AO090011000575 | -
Acyl-CoA dehydrogenase | FAD_C27H33N9O15P2 + myristoyl-CoA_C35H62N7O17P3S -> FADH2_C27H35N9O15P2 + trans-tetradec-2-enoyl-CoA_C35H60N7O17P3S | mitochondria | 1.3.99.13 | (((((AO090005000521 and AO090009000596) and AO090102000172) and AO090012000150) and AO090005000494) and AO090023000711) and ZY077810 | -
Acyl-coenzyme A oxidase | oxygen + myristoyl-CoA_C35H62N7O17P3S -> trans-tetradec-2-enoyl-CoA_C35H60N7O17P3S + hydrogen peroxide_H2O2 | mitochondria | 1.3.3.6 | AO090005000479 | -
Very-long-chain acyl-CoA dehydrogenase | palmitoyl-CoA_C37H66N7O17P3S + FAD_C27H33N9O15P2 -> trans-hexadec-2-enoyl-CoA_C37H64N7O17P3S + FADH2_C27H35N9O15P2 | mitochondria | 1.3.99.13 | AO090005000482 | -
Enoyl-CoA hydratase | H2O_H2O + trans-hexadec-2-enoyl-CoA_C37H64N7O17P3S <-> 3-hydroxypalmitoyl-CoA_C37H66N7O18P3S | mitochondria | 4.2.1.17 | AO090011000575 | -
Acyl-coenzyme A oxidase | palmitoyl-CoA_C37H66N7O17P3S + oxygen -> trans-hexadec-2-enoyl-CoA_C37H64N7O17P3S + hydrogen peroxide_H2O2 | mitochondria | 1.3.3.6 | AO090005000479 | -
Acyl-CoA dehydrogenase | palmitoyl-CoA_C37H66N7O17P3S + FAD_C27H33N9O15P2 -> trans-hexadec-2-enoyl-CoA_C37H64N7O17P3S + FADH2_C27H35N9O15P2 | mitochondria | 1.3.99.13 | (((((AO090005000521 and AO090009000596) and AO090102000172) and AO090012000150) and AO090005000494) and AO090023000711) and ZY077810 | -
Acyl-CoA dehydrogenase | stearoyl-CoA_C39H70N7O17P3S + FAD_C27H33N9O15P2 -> FADH2_C27H35N9O15P2 + trans-octadec-2-enoyl-CoA_C39H68N7O17P3S | mitochondria | 1.3.99.13 | (((((AO090005000521 and AO090009000596) and AO090102000172) and AO090012000150) and AO090005000494) and AO090023000711) and ZY077810 | -
Acyl-coenzyme A oxidase | oxygen + stearoyl-CoA_C39H70N7O17P3S -> hydrogen peroxide_H2O2 + trans-octadec-2-enoyl-CoA_C39H68N7O17P3S | mitochondria | 1.3.3.6 | AO090005000479 | -

Subsystem: Fatty acid metabolism